MNXR160850: Phospholipase A2 (22:6(4Z,7Z,10Z,13Z,16Z,19Z)/22:6(4Z,7Z,10Z,13Z,16Z,19Z)) (phosphatidylcholine)

Reaction: 1-22:6(4Z,7Z,10Z,13Z,16Z,19Z)-2-lysophosphatidylcholine (MNXM1091655) + (4Z,7Z,10Z,13Z,16Z,19Z)-docosahexaenoate (MNXM7161) = Phosphatidylcholine(22:6(4Z,7Z,10Z,13Z,16Z,19Z)/22:6(4Z,7Z,10Z,13Z,16Z,19Z)) (MNXM1093808) + H2O (WATER)
Not balanced or not checked.

The same reaction in each source database:
- BiGG PLA2PC_DHA_DHA_c (Phospholipase A2 (22:6(4Z,7Z,10Z,13Z,16Z,19Z)/22:6(4Z,7Z,10Z,13Z,16Z,19Z)) (phosphatidylcholine)): H+ + Cervonic acid, C22:6 n-3 + 1-22:6(4Z,7Z,10Z,13Z,16Z,19Z)-2-lysophosphatidylcholine = H2O H2O + Phosphatidylcholine(22:6(4Z,7Z,10Z,13Z,16Z,19Z)/22:6(4Z,7Z,10Z,13Z,16Z,19Z))
